Reaction: CMP + an N-acylneuraminate = a CMP-N-acyl-beta-neuraminate + H2O
Not balanced or not checked.
Compounds:
- CMP (MNXM1103302; chebi:60377), C9H12N3O8P, charge -2, SMILES NC1=NC(=O)N([C@@H]2O[C@H](COP(=O)([O-])[O-])[C@@H](O)[C@H]2O)C=C1
- an N-acylneuraminate (MNXM731944; chebi:60073), C10H15NO9*, charge -1, SMILES [*]C(=O)N[C@H]1[C@H]([C@H](O)[C@H](O)CO)OC(O)(C(=O)[O-])C[C@@H]1O
- a CMP-N-acyl-beta-neuraminate (MNXM733193; chebi:68671), C19H26N4O16P*, charge -2, SMILES [*]C(=O)N[C@H]1[C@H]([C@@H](O)[C@@H](O)CO)O[C@](OP(=O)([O-])OC[C@H]2O[C@@H](N3C=CC(N)=NC3=O)[C@H](O)[C@@H]2O)(C(=O)[O-])C[C@@H]1O
- H2O (WATER; mnx:WATER), H2O, charge 0, SMILES [H]O[H]

The same reaction in each source database:
- Rhea: a CMP-N-acyl-beta-neuraminate + H2O = an N-acylneuraminate + CMP + H(+)

Names: CMP-N-acylneuraminate phosphodiesterase
EC numbers: 3.1.4.40 (CMP-N-acylneuraminate phosphodiesterase)
Source identifiers: Rhea 20185
MetaNetX MNXR166077
